TROP2 in TME Remodeling and Drug Resistance
The tricky effects of TROP2 in lung cancer: from clinical practice back to fundamental investigations. Renwang Liu, et al. Front Oncol. 2025;15(NA). PMC12411510, F5

TROP2 in TME Remodeling and Drug Resistance. TROP2 promotes gefitinib resistance and TME remodeling by binding competitively to IGF2R, thereby activating the IGF2-IGF1R-Akt axis. It also stimulated T-cell apoptosis and cisplatin resistance via the MAPK signaling pathway. TROP2 further promoted angiogenesis by activating the ERK1/2 signaling pathway, leading to MMP13 and PECAM1 upregulation

Possible Homo sapiens genes, matched automatically to the figure's text: IGF2R, IGF2, IGF1R, MMP13, PECAM1
